MNXR191352: 7(1)-hydroxychlorophyll-a:NADP+ oxidoreductase

Reaction: 7(1)-hydroxychlorophyll a + NADP(+) = Chlorophyll b + H(+) + NADPH
Mass and charge balanced.
Compounds:
- 7(1)-hydroxychlorophyll a (MNXM1107679; chebi:76032), C55H72MgN4O6, charge 0, SMILES C=CC1=C2C=C3C(CO)=C(CC)C4=[N+]3[Mg-2]35N2C(=C1C)C=C1[C@@H](C)[C@H](CCC(=O)OC/C=C(\C)CCC[C@H](C)CCC[C@H](C)CCCC(C)C)C(=[N+]13)C1=C2C(=C(C)C(=C4)N25)C(=O)[C@@H]1C(=O)OC
- NADP(+) (MNXM5; chebi:58349), C21H25N7O17P3, charge -3, SMILES NC(=O)C1=CC=C[N+]([C@@H]2O[C@H](COP(=O)([O-])OP(=O)([O-])OC[C@H]3O[C@@H](N4C=NC5=C4N=CN=C5N)[C@H](OP(=O)([O-])[O-])[C@@H]3O)[C@@H](O)[C@H]2O)=C1
- Chlorophyll b (MNXM1108242; keggC:C05307), C55H70MgN4O6, charge 0, SMILES C=CC1=C2/C=C3\N=C(/C=C4/C(C)=C5C(=O)C(C(=O)OC)C6=C5N4[Mg]N2C(=C1C)/C=C1\N=C6[C@@H](CCC(=O)OC/C=C(\C)CCC[C@H](C)CCC[C@H](C)CCCC(C)C)[C@@H]1C)C(CC)=C3C=O
- H(+) (MNXM1; mnx:PROTON), H, charge 1, SMILES [H+]
- NADPH (MNXM738702; chebi:57783), C21H26N7O17P3, charge -4, SMILES NC(=O)C1=CN([C@@H]2O[C@H](COP(=O)([O-])OP(=O)([O-])OC[C@H]3O[C@@H](N4C=NC5=C4N=CN=C5N)[C@H](OP(=O)([O-])[O-])[C@@H]3O)[C@@H](O)[C@H]2O)C=CC1
EC numbers: 1.1.1.294 (chlorophyll(ide) b reductase)

The same reaction in each source database:
- KEGG R09070 (7(1)-hydroxychlorophyll-a:NADP+ oxidoreductase): 7(1)-Hydroxychlorophyll a + NADP+ <=> Chlorophyll b + NADPH + H+
- ModelSEED rxn15940 (7(1)-hydroxychlorophyll-a:NADP+ oxidoreductase; 71-hydroxychlorophyllide-a:NAD(P)+ oxidoreductase; Chl b reductase; R09070; chlorophyll b reductase; chlorophyll(ide) b reductase): NADP + 7(1)-Hydroxychlorophyll a = NADPH + H+ + Chlorophyll b
- ModelSEED rxn37283 (chlorophyll(ide) b reductase; 7(1)-hydroxychlorophyll-a:NADP+ oxidoreductase; 71-hydroxychlorophyllide-a:NAD(P)+ oxidoreductase; Chl b reductase; RXN-7678.d.metaexp.NADP_NADPH; chlorophyll b reductase): NADP + 7(1)-Hydroxychlorophyll a = NADPH + H+ + Chlorophyll b
